Brsk1 (MGI:MGI:2685946)
Organism: Mus musculus
Type: Gene Ontology causal activity model

Annotated activities:
- Brsk1 acts causally upstream of or within neuron differentiation (occurs in hippocampus; results in acquisition of features of CNS neuron (sensu Vertebrata)) [PMID 15705853]
- Brsk1 acts causally upstream of or within establishment of cell polarity (occurs in CNS neuron (sensu Vertebrata); occurs in cerebral cortex) [PMID 15705853]
- Brsk1 acts causally upstream of or within response to UV [GO_REF:0000008]
- Brsk1 acts causally upstream of or within neuron differentiation (occurs in cerebral cortex; results in acquisition of features of CNS neuron (sensu Vertebrata)) [PMID 15705853]
- Brsk1 acts causally upstream of or within establishment of cell polarity (occurs in CNS neuron (sensu Vertebrata); occurs in hippocampus) [PMID 15705853]
- Brsk1 acts causally upstream of or within G2/M transition of mitotic cell cycle [GO_REF:0000008]
- Brsk1 acts causally upstream of or within neuron projection morphogenesis (occurs in neuron; occurs in hippocampus) [PMID 20026642]
- Brsk1 acts causally upstream of or within peptidyl-serine phosphorylation [GO_REF:0000008]
- Brsk1 has protein binding; input Wee1 [PMID 20026642]
- Brsk1 has protein binding; input Brsk2 [PMID 20026642]
- Brsk1 has protein serine/threonine kinase activity [GO_REF:0000008]
Other statements:
- Brsk1 (located in cytoplasm) [GO_REF:0000008]
- Brsk1 (located in nucleus) [GO_REF:0000008]
- neuron projection morphogenesis (occurs in hippocampus) [PMID 20026642]